RNASEH1: innate immunity interactions
Curated in InnateDB. Organism: Homo sapiens.

RNASEH1 interacts with ELAVL1 (physical association; RNASEH1 rna). anti bait coimmunoprecipitation, epithelial cell, cervical cancer cell line, PMID 19322201